Drug group: Glycopyrronium
KEGG drug group DG02467

Class:
- Neuropsychiatric agent
- DG01491  Muscarinic cholinergic receptor antagonist

Members:
- D10938  Glycopyrronium (USAN)
- D00540  Glycopyrrolate (USP); Glycopyrronium bromide (JAN/INN)  <JP/US>
- D10939  Glycopyrronium tosylate (USAN); Glycopyrronium tosilate hydrate (JAN)  <JP/US>

Comment:
- ATC code: D11AA01
